MNXR159518: reaction in the MetaNetX namespace

Reaction: Acetoacetyl-[acp] (MNXM1092499) + Holo[acp] (MNXM1093092) + CO2 (MNXM13) = Acetyl acyl-carrier protein (MNXM1092500) + Malonyl acyl carrier protein (MNXM1093341)
Not balanced or not checked.
Compounds:
- Acetoacetyl-[acp] (MNXM1092499; biggM:acacacp), C4H5O2S*, charge 0, SMILES [*]SC(=O)CC(C)=O
- Holo[acp] (MNXM1093092; biggM:hacp)
- CO2 (MNXM13; chebi:16526), CO2, charge 0, SMILES O=C=O
- Acetyl acyl-carrier protein (MNXM1092500; biggM:acacp)
- Malonyl acyl carrier protein (MNXM1093341; biggM:malacp)

The same reaction in each source database:
- BiGG MAACAPS: CO2 CO2 + Holo[acp] + Acetoacetyl-[acp] = Malonyl acyl carrier protein + Acetyl acyl-carrier protein
